Pathway figure: Schematic of a working model for integrin regulation of IPF fibroblast proliferation
Paper: Low α2β1 Integrin Function Enhances the Proliferation of Fibroblasts from Patients with Idiopathic Pulmonary Fibrosis by Activation of the β-Catenin Pathway. Hong Xia, et al. Am J Pathol. 2012 Jul;181(1):222-233. PMC3388160, F10

Caption: Schematic of a working model for integrin regulation of IPF fibroblast proliferation. Left: In response to control fibroblast interaction with fibrillar collagen, high α2β1 integrin expression activates PP2A, promoting dephosphorylation and activation of its target substrate GSK-3β. This causes inactivation of β-catenin and suppression of proliferation. Right: During IPF fibroblast interaction with fibrillar collagen, low α2β1 integrin expression fails to appropriately activate PP2A. This causes an accumulation of phosphorylated (inactive) GSK-3β promoting activation of β-catenin and pathological proliferation. Note that data from additional studies indicate that certain growth factors, such as TGFβ, also activate proliferation signaling pathways in IPF fibroblasts Thus, available data indicate that a collaboration between matrix and growth factors controls the abnormal proliferation of IPF fibroblasts.
